SH3BGRL (SH3 domain binding glutamic acid-rich protein like)
Signalling relations curated in SPIKE. Organism: Homo sapiens.

Interacts with: EGFR [PMID 16729043]